# PDX1 (pancreatic and duodenal homeobox 1)

Organism: Homo sapiens
Source: OmniPath curated transcription factor targets

Targets, with the resources that list them (7):
- ADA (adenosine deaminase): CollecTRI, DoRothEA, DoRothEA-A, NFIRegulomeDB, PAZAR; PMID 15677472
- GCK (glucokinase): CollecTRI, DoRothEA, DoRothEA-A, ExTRI, HTRI, HTRIdb, JASPAR, SIGNOR, TFactS, TRRD, TRRUST; PMID 11825903, 12426319, 24157940, 8866550, 9453241
- INS (insulin): CollecTRI, DoRothEA, DoRothEA-A, ExTRI, KEGG, NTNU.Curated, Pavlidis2021, SIGNOR, TFactS, TRRUST; PMID 10331405, 10385428, 10393088, 10426567, 10440129, 10485916, 10545530, 10545531 and 125 more
- INS-IGF2 (INS-IGF2 readthrough): CollecTRI, DoRothEA, ExTRI, PAZAR; PMID 15862113, 21395400, 22150363, 7575438, 11544200
- NKX6-1 (NK6 homeobox 1): CollecTRI, ExTRI, GEREDB, KEGG, SIGNOR; PMID 11309388, 16297379, 23382704
- PDX1 (pancreatic and duodenal homeobox 1): CollecTRI, DoRothEA, ExTRI, HTRI, HTRIdb, TFactS, TRRD; PMID 10499550, 10537169, 11181516, 11457885, 11590182, 12525833, 12684063, 15121856 and 18 more
- SLC2A2 (solute carrier family 2 member 2): CollecTRI, ExTRI, NTNU.Curated, SIGNOR, TFactS; PMID 11309388, 17149590, 19651901, 22403172, 23153982, 8923459, 9453241, 9637677
